Reaction: ribitol:ferricytochrome-c 2-oxidoreductase
KEGG reaction R01892

[Equation]
Ribitol + 2 Ferricytochrome c <=> D-Ribulose + 2 Ferrocytochrome c + 2 H+

[Compounds]
- H+ (C00080, H)
- Ferricytochrome c (C00125, C42H44FeN8O8S2R4)
- Ferrocytochrome c (C00126, C42H44FeN8O8S2R4)
- D-Ribulose (C00309, C5H10O5)
- Ribitol (C00474, C5H12O5)

[Substrate-product pairs]
- Ferricytochrome c / Ferrocytochrome c (RC00016)
- D-Ribulose / Ribitol (RC00102)

[Pathways]
- Pentose and glucuronate interconversions (map00040)
- Metabolic pathways (map01100)

[Enzymes]
- mannitol dehydrogenase (cytochrome) (EC 1.1.2.2)
